Regulon: MSMEG_3264 regulon
Organism: Mycobacterium smegmatis str. MC2 155
Source: RegPrecise 3
Regulator type: Transcription factor
Size: 10 genes in 2 operons
Method: comparative genomics reconstruction; positions are relative to the first gene's start codon
Biological process: Erythritol utilization; D-threitol utilization
Regulator family: DeoR
Regulator locus tag: MSMEG_3264
Regulog: MSMEG_3264 - Mycobacteriaceae

Regulated operons:
Operon MSMEG_3265-MSMEG_3266-MSMEG_3267-MSMEG_3268-MSMEG_3269-MSMEG_3270-MSMEG_3271-MSMEG_3272
  Site: TGAACAGATGTTCTGGACAATTGTGCA at -74 (score 7.6)
  MSMEG_3265: homolog of sorbitol dehydrogenase
  MSMEG_3266: Predicted erythritol ABC transporter 1, substrate-binding component
  MSMEG_3267: Predicted erythritol ABC transporter, permease protein
  MSMEG_3268: Predicted erythritol ABC transporter, permease protein
  MSMEG_3269: Predicted erythritol ABC transporter 1, ATP-binding protein
  MSMEG_3270: Predicted erythritol ABC transporter 1, ATP-binding protein
  MSMEG_3271: D-erythrulose kinase
  MSMEG_3272: D-erythrulose 4-phosphate isomerase
Operon MSMEG_3264-MSMEG_3262
  Site: TGCACAATTGTCCAGAACATCTGTTCA at -71 (score 5.4)
  MSMEG_3264: Transcriptional regulator for D-threitol and erythritol utilization, DeoR family
  MSMEG_3262: oxidoreductase, short-chain dehydrogenase-reductase family (kduD)
